Kinetic measurements of one enzymatic reaction
Saccharomyces cerevisiae: protein kinase C (EC 2.7.11.13), PKC1 (P24583). Source: Protein kinase C in yeast. Characteristics of the Saccharomyces cerevisiae PKC1 gene product (PMID 8207004).
  forward direction; cofactor Mg2+; recombinant; 30 °C; concentration(ATP) 5e-05 M, concentration(Mg2+) 0.01 M, Km(GGLHAHGSIINRKEEI) 0.000935 M

Reaction: ATP + GGLHAHGSIINRKEEI <-> ADP + GGLHAHGpSIINRKEEI (SABIO-RK)